myxochromide B biosynthetic gene cluster from Myxococcus sp. (MIBiG BGC0001421)

Organism: Myxococcus sp. (NCBI taxon 1929279)
Biosynthetic class: NRPS, Type I (thioesterases mchC (Type I); release by macrolactonization); PKS, Iterative type I
Locus: KX622591.1
Annotation: completeness complete, quality questionable.

Compounds
- myxochromide B: C49H72N8O10, 932.5371 Da; SMILES C(=C/C=C/C=C/C=C/C=C/C=C/C)\C=C\C(=O)N(C)[C@H]1[C@@H](C)OC([C@@H](NC(=O)[C@@H](NC([C@@H]2CCCN2C(=O)[C@H](CC(C)C)NC(=O)[C@H](CC(C)C)NC(=O)[C@@H](C)NC1=O)=O)C)CCC(=O)N)=O; structure evidence: NMR; Mass spectrometry; Chemical derivatisation

Assembly line
Module 1 on mchA (PKS modular): ketosynthase - acyltransferase - dehydratase - enoylreductase - ketoreductase - ACP. iterative
Module 2 on mchB (NRPS type1): condensation (LCL) - adenylation selecting threonine [Mass spectrometry; Structure-based inference; Sequence-based prediction] - methyltransferase
Module 3 on mchB (NRPS type1): condensation (LCL) - adenylation selecting alanine [Mass spectrometry; Structure-based inference; Sequence-based prediction] - epimerase
Module 4 on mchC (NRPS type1): condensation (DCL) - adenylation selecting leucine [Mass spectrometry; Structure-based inference; Sequence-based prediction]
Module 5 on mchC (NRPS type1): condensation (LCL) - adenylation selecting leucine [Mass spectrometry; Structure-based inference; Sequence-based prediction]
Module 6 on mchC (NRPS type1): condensation (LCL) - adenylation selecting proline [Mass spectrometry; Structure-based inference; Sequence-based prediction]
Module 7 on mchC (NRPS type1): condensation (LCL) - adenylation selecting alanine [Mass spectrometry; Structure-based inference; Sequence-based prediction]
Module 8 on mchC (NRPS type1): condensation (LCL) - adenylation selecting glutamine [Mass spectrometry; Structure-based inference; Sequence-based prediction]

Genes, in cluster order
- APZ78723.1: glycosyl hydrolase
- APZ78724.1: multidrug ABC transporter ATP-binding protein. predicted role: transport
- APZ78725.1: membrane protein
- APZ78726.1: uncharacterized protein
- mchA (APZ78727.1): polyketide synthase. predicted role: biosynthetic; domain order PKS_KS(Hybrid-KS) - PKS_AT - PKS_DH - PKS_ER - PKS_KR - PKS_PP
- mchB (APZ78728.1): nonribosomal peptide synthetase. predicted role: biosynthetic; domain order Condensation_LCL - AMP-binding - nMT - PCP - Condensation_LCL - AMP-binding - PCP - Epimerization - TIGR01720
- mchC (APZ78729.1): nonribosomal peptide synthetase. predicted role: biosynthetic; domain order NRPS-COM_Nterm - Condensation_DCL - AMP-binding - PCP - Condensation_LCL - AMP-binding - PCP - Condensation_LCL - AMP-binding - PCP - Condensation_LCL - AMP-binding - PCP - Condensation_LCL - AMP-binding - PCP - Thioesterase
- mchD (APZ78730.1): membrane protein
- APZ78731.1: ATP-dependent RNA helicase RhlE. predicted role: other
- APZ78732.1: elongation factor G. predicted role: biosynthetic, additional
- APZ78733.1: cyclic nucleotide-binding protein
- APZ78734.1: peptidyl-prolyl cis-trans isomerase
- APZ78735.1: metallophosphatase

References: PMID 28128551